A KEGG ortholog group

Name of this ortholog: Autographiviridae exonuclease
KEGG ortholog K27300
